CTP biosynthesis via salvage pathway in Escherichia fergusonii (strain ATCC 35469 / DSM 13698 / CCUG 18766 / IAM 14443 / JCM 21226 / LMG 7866 / NBRC 102419 / NCTC 12128 / CDC 0568-73)

Class: Pyrimidine metabolism

Sub-pathway: CTP from cytidine
Step 1 of 3: Uridine kinase, gene udk (EFER_2152), UniProt B7LV30, EC 2.7.1.48
  uridine + ATP = UMP + ADP + H(+) [RHEA:16825]
  cytidine + ATP = CMP + ADP + H(+) [RHEA:24674]
  Location: Cytoplasm
  Evidence for the pathway: by sequence model
